ricinine degradation

Organisms with evidence: Pseudomonas, Ricinus communis
Source: PlantCyc 17.0

Steps:
1. H2O + ricinine => ammonium + 3-carboxy-4-methoxy-N-methyl-2-pyridone (EC 3.5.5.2; 3.5.5.2-RXN)
   no enzyme is linked to this step in the database

Identifier: PWY-6923
Pathway class: Alkaloid Biosynthesis
Expected taxonomic range: Eukaryota; Bacteria
References: PMID 16657095, 5792659, 16658229, 5829600

Summary:
Degradation of ricinine in the living plant has been known for a long time. Experiments in castor plants have shown that this alkaloid recedes in the leaves upon aging when grown in nitrogen depleted soil. Unshaded leaves produced very high levels of ricinine while the shaded leaves had very low ricinine. The biochemical pathway underlying the degradation of ricinine inside the plant has been under investigation for several decades. Ricinine is rapidly utilized by castor cotyledons grown in the dark and degradation of ricinine in cell-free system of young castor plants has been demonstrated [PMID 5829600] but an enzyme has not been isolated. In the above pathway, the hydrolysis of ricinine characterized in bacterial strains of Pseudomonads is shown [PMID 16658229], [PMID 5792659].
